ModelSEED biochemistry: compounds

N-Acetylgalactosaminate (cpd02153): formula C8H12NO7, charge -1, mass 234.0; SMILES CC(=O)N[C@@H]1[C@@H](O)[C@@H](O)[C@@H](C(=O)[O-])O[C@H]1O; InChIKey KSOXQRPSZKLEOR-HRJVDPJDSA-M; synonyms N-acetyl-beta-D-galactosaminouronate; N-acetyl-beta-D-galactosaminouronic acid; KEGG C03408; MetaCyc CPD-15665
N-Glycosyl-L-asparagine (cpd02156): formula C10H18N2O8, charge 0, mass 294.0; SMILES [NH3+][C@@H](CC(=O)N[C@@H]1O[C@H](CO)[C@@H](O)[C@H](O)[C@H]1O)C(=O)[O-]; InChIKey RDVZONQWDDILKB-ITZFQDDFSA-N; KEGG C03411
N-Palmitoylglycoprotein (cpd02157): formula C42H74N5O18R, charge 0, mass 937.0; KEGG C03412; reaction: Palmitoyl-CoA + Glycoprotein <=> CoA + N-Palmitoylglycoprotein (rxn01432)
N2-Malonyl-D-tryptophan (cpd02159): formula C14H12N2O5, charge -2, mass 288.0; SMILES O=C([O-])CC(=O)N[C@H](Cc1c[nH]c2ccccc12)C(=O)[O-]; InChIKey OVEAWSPZRGBTSS-LLVKDONJSA-L; synonyms (2R)-2-(2-carboxylatoacetamido)-3-(1H-indol-3-yl)propanoate; (2R)-2-[(carboxylatoacetyl)amino]-3-(1H-indol-3-yl)propanoate; N(2)-malonyl-D-tryptophan; N-(carboxylatoacetyl)-D-tryptophanate; KEGG C03414; MetaCyc N2-MALONYL-D-TRYPTOPHAN; ChEBI 57549; reaction: Malonyl-CoA + D-Tryptophan <=> CoA + H+ + N2-Malonyl-D-tryptophan (rxn01798)
N6,N6-Dimethyladenosine (cpd02161): formula C12H17N5O4, charge 0, mass 295.0; SMILES CN(C)c1ncnc2c1ncn2[C@@H]1O[C@H](CO)[C@@H](O)[C@H]1O; InChIKey WVGPGNPCZPYCLK-WOUKDFQISA-N; KEGG C03416
Ngamma-Nitro-L-arginine (cpd02162): formula C6H14N5O4, charge 1, mass 220.0; SMILES [NH2+]=C(NCCC[C@H]([NH3+])C(=O)[O-])N[N+](=O)[O-]; InChIKey MRAUNPAHJZDYCK-BYPYZUCNSA-O; synonyms N-nitro-L-arginine; L-NG-nitroarginine; L-nitroarginine; N(G)-Nitro-L-arginine; N(omega)-Nitro-L-arginine; nitroarginine; KEGG C03417; MetaCyc N-NITROARGININE
Nucleoside 2'-phosphate (cpd02163): formula C5H8O7PR, charge -2, mass 213.0; SMILES *[C@@H]1O[C@H](CO)[C@@H](O)[C@H]1OP(=O)([O-])[O-]; synonyms a nucleoside 2'-phosphate; ribonucleoside 2'-phosphate(2-); KEGG C03418; ChEBI 78552; reaction: H2O + 2',3'-Cyclic nucleotide <=> H+ + Nucleoside 2'-phosphate (rxn02453)
Methyl oleate (cpd02167): formula C19H36O2, charge 0, mass 296.0; SMILES CCCCCCCC/C=C\CCCCCCCC(=O)OC; InChIKey QYDYPVFESGNLHU-KHPPLWFESA-N; synonyms Oleic acid methyl ester; KEGG C03425
Streptamine 4-phosphate (cpd02173): formula C6H15N2O7P, charge 0, mass 259.0; SMILES [NH3+][C@@H]1[C@@H](O)[C@H]([NH3+])[C@@H](OP(=O)([O-])[O-])[C@H](O)[C@H]1O; InChIKey UGKIWJFUWGWWEX-XJQRDMAOSA-N; KEGG C03433
cis-4-Hydroxy-L-proline (cpd02176): formula C5H8NO3, charge -1, mass 130.0
Oxaloacetamide (cpd02178): formula C4H4NO4, charge -1, mass 130.0
p-Chloromercuribenzoate (cpd02179): formula C7H4ClHgO2, charge -1, mass 356.0; SMILES O=C([O-])c1cc[c]([Hg][Cl])cc1; InChIKey YFZOUMNUDGGHIW-UHFFFAOYSA-L; synonyms (4-carboxyphenyl)-chloro-mercury; 4-chloromercuribenzoic acid; p-chloromercuribenzoic acid; PCMB; p-CMB; p-Chloromercuribenzoic acid; KEGG C03444; MetaCyc CPD-29
(3-Arylcarbonyl)-alanine (cpd02181): formula C10H11NO3, charge 0, mass 193.0; SMILES [NH3+]C(CC(=O)c1ccccc1)C(=O)[O-]; InChIKey QXRCVKLRAOSZCP-UHFFFAOYSA-N; KEGG C03450
3''-Adenylylstreptomycin (cpd02189): formula C31H53N12O18P, charge 2, mass 912.0; SMILES C[NH2+][C@@H]1[C@H](O[C@H]2[C@H](O[C@H]3[C@H](O)[C@@H](O)[C@H]([NH+]=C(N)N)[C@@H](O)[C@@H]3[NH+]=C(N)N)O[C@@H](C)[C@]2(O)C=O)O[C@@H](CO)[C@H](O)[C@H]1OP(=O)([O-])OC[C@H]1O[C@@H](n2cnc3c(N)ncnc32)[C@H](O)[C@@H]1O; InChIKey XXCKFFAFJMNLBC-YSLWDUGSSA-P; synonyms 3''-O-adenylylstreptomycin; KEGG C03462; MetaCyc CPD-484; ChEBI 58605; reaction: ATP + Streptomycin => PPi + 3''-Adenylylstreptomycin (rxn01594)
3-Methyl-vinylacetyl-CoA (cpd02191): formula C26H38N7O17P3S, charge -4, mass 846.0; SMILES C=C(C)CC(=O)SCCNC(=O)CCNC(=O)[C@H](O)C(C)(C)COP(=O)([O-])OP(=O)([O-])OC[C@H]1O[C@@H](n2cnc3c(N)ncnc32)[C@H](O)[C@@H]1OP(=O)([O-])[O-]; InChIKey JBMJJWIKMZYESJ-ZMHDXICWSA-J; synonyms 3-methyl-3-butenoyl-CoA; 3-methyl-but-3-enoyl-CoA; 3-methylvinylacetyl-CoA; KEGG C03466; MetaCyc CPD-22140
1-(p-Hydroxyphenyl)ethylamine (cpd02194): formula C8H12NO, charge 1, mass 138.0; SMILES CC([NH3+])c1ccc(O)cc1; InChIKey CDQPLIAKRDYOCB-UHFFFAOYSA-O; KEGG C03473
5,12-Dihydroxanthommatin (cpd02196): formula C20H14N3O8, charge -1, mass 423.0; SMILES NC(CC(=O)c1cccc2c1Nc1c(cc(O)c3nc(C(=O)O)cc([O-])c13)O2)C(=O)O; InChIKey WSRZQBTZCCBWOL-UHFFFAOYSA-M; synonyms 11-(3-azaniumyl-3-carboxylatopropanoyl)-1,5-dihydroxy-12H-pyrido[3,2-a]phenoxazine-3-carboxylate; 5,12-dihydroxanthommatin anion; KEGG C03476; MetaCyc 512-DIHYDROXANTHOMMATIN; ChEBI 57710; reaction: NAD + 5,12-Dihydroxanthommatin <=> NADH + H+ + Xanthommatin (rxn02686)
D-4-Hydroxyphenylglycine (cpd02202): formula C8H9NO3, charge 0, mass 167.0; SMILES [NH3+][C@@H](C(=O)[O-])c1ccc(O)cc1; InChIKey LJCWONGJFPCTTL-SSDOTTSWSA-N; synonyms (2R)-ammonio(4-hydroxyphenyl)acetate; (2R)-azaniumyl(4-hydroxyphenyl)acetate; (alphaR)-alpha-Amino-4-hydroxybenzeneacetic acid; p-hydroxy-D-phenylglycine; KEGG C03493; MetaCyc P-HYDROXY-D-PHENYLGLYCINE; ChEBI 57475; reaction: 2-Oxoglutarate + D-4-Hydroxyphenylglycine <=> L-Glutamate + 4-Hydroxybenzoylformate (rxn02956)
Ethyl (R)-3-hydroxybutanoate (cpd02205): formula C6H12O3, charge 0, mass 132.0; SMILES CCOC(=O)C[C@@H](C)O; InChIKey OMSUIQOIVADKIM-RXMQYKEDSA-N; synonyms (R)-3-hydroxybutanoic acid ethyl ester; ethyl (3R)-3-hydroxybutanoate; KEGG C03499; MetaCyc CPD-21628; ChEBI 28707; reaction: NADPH + H+ + Ethyl acetoacetate <=> NADP + Ethyl (R)-3-hydroxybutanoate (rxn56472)
Ethyl acetoacetate (cpd02206): formula C6H10O3, charge 0, mass 130.0; SMILES CCOC(=O)CC(C)=O; InChIKey XYIBRDXRRQCHLP-UHFFFAOYSA-N; synonyms 1-ethoxybutane-1,3-dione; 3-ketobutyric acid ethyl ester; 3-oxobutanoic acid ethyl ester; 3-oxobutyric acid ethyl ester; Ethyl 3-oxobutanoate; acetoacetic acid ethyl ester; acetoacetic acid, ethyl ester; active acetyl acetate; KEGG C03500; MetaCyc ETHYL-ACETOACETATE; ChEBI 4893; reaction: NADPH + H+ + Ethyl acetoacetate <=> NADP + Ethyl (R)-3-hydroxybutanoate (rxn56472)
Flavonol 3-O-D-galactoside (cpd02207): formula C21H20O8, charge 0, mass 400.0; SMILES O=c1c(O[C@@H]2O[C@H](CO)[C@H](O)[C@H](O)[C@H]2O)c(-c2ccccc2)oc2ccccc12; InChIKey XUDNWQSXPROHLK-RCHULGBISA-N; KEGG C03502; reaction: UDP-xylose + Flavonol 3-O-D-galactoside <=> UDP + H+ + Flavonol 3-O-D-xylosylglycoside (rxn15396)
Glucosyloxyanthraquinone (cpd02208): formula C20H18O8, charge 0, mass 386.0; SMILES O=C1c2ccccc2C(=O)c2c(O[C@@H]3O[C@H](CO)[C@@H](O)[C@H](O)[C@H]3O)cccc21; InChIKey KIAQLDGFGYNFJU-DBTZYBQZSA-N; KEGG C03503; reaction: UDP-glucose + Hydroxyanthraquinone => UDP + H+ + Glucosyloxyanthraquinone (rxn02874)
Acetol phosphate (cpd02209): formula C3H5O5P, charge -2, mass 153.0; SMILES CC(=O)COP(=O)([O-])[O-]; InChIKey YUDNQQJOVFPCTF-UHFFFAOYSA-L; synonyms 2-oxopropyl phosphate; Hydroxyacetone phosphate; hydroxyacetone phosphate; KEGG C03505; MetaCyc HYDROXYACETONE-PHOSPHATE; ChEBI 57290; reaction: NAD + Propane-1,2-diol 1-phosphate <=> NADH + H+ + Acetol phosphate (rxn02958)
L-Arabinitol 5-phosphate (cpd02212): formula C5H11O8P, charge -2, mass 231.0; SMILES O=P([O-])([O-])OC[C@H](O)[C@H](O)[C@@H](O)CO; InChIKey VJDOAZKNBQCAGE-VAYJURFESA-L; KEGG C03509
L-Methionine sulfoximine (cpd02213): formula C5H12N2O3S, charge 0, mass 180.0; SMILES CS(=N)(=O)CC[C@H]([NH3+])C(=O)[O-]; InChIKey SXTAYKAGBXMACB-DPVSGNNYSA-N; synonyms (2S)-2-Amino-4-(S-methylsufonimidoyl)-butanoic acid; (2S)-2-azaniumyl-4-(S-methanesulfonimidoyl)butanoate; L-methionine-D,L-sulphoximine; MSX; methionine sulfoximine; methionine sulfoximine zwitterion; KEGG C03510; MetaCyc CPD-9035; ChEBI 87826; reaction: Acetyl-CoA + L-Methionine sulfoximine <=> CoA + H+ + N-acetyl-L-methionine sulfoximine (rxn52486)
Glycolyl-D-mannosamine (cpd02219): formula C8H15NO7, charge 0, mass 237.0; SMILES O=C(CO)N[C@H]1[C@@H](O)[C@H](O)[C@@H](CO)O[C@@H]1O; InChIKey KSWRTSFNOKOHBE-BIAPBZAGSA-N; synonyms N-Glycolyl-D-mannosamine; KEGG C03521
N-Methyl-4-aminobenzoate (cpd02220): formula C8H8NO2, charge -1, mass 150.0; SMILES CNc1ccc(C(=O)[O-])cc1; InChIKey ZVIDMSBTYRSMAR-UHFFFAOYSA-M; KEGG C03522
N2'-Acetylgentamicin C1a (cpd02221): formula C21H45N5O8, charge 4, mass 495.0; SMILES C[NH2+][C@@H]1[C@@H](O)[C@@H](O[C@@H]2[C@@H](O)[C@H](O[C@H]3O[C@H](C[NH3+])CC[C@H]3NC(C)=O)[C@@H]([NH3+])C[C@H]2[NH3+])OC[C@]1(C)O; InChIKey RLGSXXMFPPOROB-JOYMZIHVSA-R; synonyms (1R,2S,3S,4R,6S)-4,6-diammonio-3-[3-deoxy-4-C-methyl-3-(methylammonio)-beta-L-arabinopyranosyloxy]-2-hydroxycyclohexyl 2-acetamido-6-ammmonio-2,3,4,6-tetradeoxy-alpha-D-erythro-hexopyranoside; N(2')-acetylgentamicin C1a; KEGG C03524; MetaCyc N2-ACETYLGENTAMICIN-C1A; ChEBI 58552; reaction: Acetyl-CoA + Gentamicin C1a <=> CoA + H+ + N2'-Acetylgentamicin C1a (rxn02191)
O-Acetylneuraminic acid (cpd02222): formula C11H19NO9, charge 0, mass 309.0; SMILES CC(=O)OC[C@@H](O)[C@@H](O)[C@@H]1OC(O)(C(=O)[O-])C[C@H](O)[C@H]1[NH3+]; InChIKey BJOZNDRNJJZHPZ-LUWBGTNYSA-N; synonyms O-Acetylated sialic acid; KEGG C03525
S-Acetylthioethanolamine (cpd02226): formula C4H10NOS, charge 1, mass 120.0; SMILES CC(=O)SCC[NH3+]; InChIKey YBWLIIDAKFNRBL-UHFFFAOYSA-O; synonyms 2-(acetylsulfanyl)ethanaminium; S-acetylcysteamine; S-acetylcysteaminium cation; S-acetylcysteaminium(1+); KEGG C03537; MetaCyc CPD-1096; ChEBI 58295; reaction: Acetyl-CoA + Cysteamine <=> CoA + S-Acetylthioethanolamine (rxn02607)
trans-2,3-Epoxysuccinate (cpd02231): formula C4H2O5, charge -2, mass 130.0; SMILES O=C([O-])[C@@H]1O[C@H]1C(=O)[O-]; InChIKey DCEMCPAKSGRHCN-JCYAYHJZSA-L; synonyms (2R,3R)-oxirane-2,3-dicarboxylate; KEGG C03548; MetaCyc CPD-562; ChEBI 57558; reaction: H2O + trans-2,3-Epoxysuccinate <=> meso-Tartrate (rxn01849)
2''-Nucleotidylgentamicin (cpd02236): formula C26H50N5O13PR, charge -1, mass 672.0; KEGG C03565; reaction: NTP + Gentamicin <=> PPi + 6 H+ + 2''-Nucleotidylgentamicin (rxn01756)
2''-Nucleotidyltobramycin (cpd02237): formula C22H47N5O15PR, charge 4, mass 648.0; SMILES *[C@@H]1O[C@H](COP(=O)([O-])OC2C(OC3C([NH3+])CC([NH3+])C(OC4OC([NH3+])C(O)CC4[NH3+])C3O)OC(CO)C(O)C2[NH3+])[C@@H](O)[C@H]1O; KEGG C03566
2'-Phosphoadenylylsulfate (cpd02239): formula C10H11N5O13P2S, charge -4, mass 504.0; SMILES Nc1ncnc2c1ncn2[C@@H]1O[C@H](COP(=O)([O-])OS(=O)(=O)[O-])[C@@H](O)[C@H]1OP(=O)([O-])[O-]; InChIKey SGNZKKOMSOPYFR-KQYNXXCUSA-J; KEGG C03568
2-Amino-2-methylbutanoate (cpd02242): formula C5H11NO2, charge 0, mass 117.0; SMILES CCC(C)([NH3+])C(=O)[O-]; InChIKey GCHPUFAZSONQIV-UHFFFAOYSA-N; synonyms isovaline; KEGG C03571; MetaCyc CPD-23269
2-Iodophenol methyl ether (cpd02245): formula C7H7IO, charge 0, mass 234.0; SMILES COc1ccccc1I; InChIKey DVQWNQBEUKXONL-UHFFFAOYSA-N; synonyms 1-iodo-2-methoxybenzene; o-iodoanisole; KEGG C03575; MetaCyc 2-IODOPHENOL-METHYL-ETHER; ChEBI 16355; reaction: S-Adenosyl-L-methionine + 2-Iodophenol <=> S-Adenosyl-homocysteine + H+ + 2-Iodophenol methyl ether (rxn02660)
20-OH-LTE4 (cpd02247): formula C23H36NO6S, charge -1, mass 454.0; SMILES [NH3+][C@@H](CS[C@H](/C=C/C=C/C=C\C/C=C\CCCCCO)[C@@H](O)CCCC(=O)[O-])C(=O)[O-]; InChIKey BJRMBXPQAMDCMG-CMJQBAFXSA-M; synonyms (5S,6R,7E,9E,11Z,14Z)-6-{[(2R)-2-ammonio-2-carboxylatoethyl]sulfanyl}-5,20-dihydroxyicosa-7,9,11,14-tetraenoate; 20-Hydroxyleukotriene E4; 20-OH-Leukotriene E4; 20-hydroxy-leukotriene E4; 20-hydroxy-leukotriene-E4; KEGG C03577; MetaCyc 20-HYDROXY-LEUKOTRIENE-E4; ChEBI 58584; reaction: NADPH + O2 + H+ + LTE4 => H2O + NADP + 20-OH-LTE4 (rxn02967)
3''-Adenylylspectinomycin (cpd02250): formula C24H37N7O13P, charge 1, mass 662.0; SMILES C[NH2+][C@@H]1[C@H](O)[C@H]([NH2+]C)[C@H]2O[C@@]3(O)C(=O)C[C@@H](C)O[C@H]3O[C@@H]2[C@H]1OP(=O)([O-])OC[C@H]1O[C@@H](n2cnc3c(N)ncnc32)[C@H](O)[C@@H]1O; InChIKey YWELMMKQVLJFMW-QEYXCPIGSA-O; synonyms 9-O-adenylylspectinomycin; KEGG C03580; ChEBI 146261; BiGG 3AStrmyn; reaction: ATP + H+ + Spectinomycin => PPi + 3''-Adenylylspectinomycin (rxn10886)
3'-Phosphomononucleotides (cpd02251): formula C5H9O7PR, charge -1, mass 213.0